One subsystem of Swainston2016 - Reconstruction of human metabolic network (Recon 2.2) (BioModels MODEL1603150001), a genome-scale metabolic model of Homo sapiens: 11 reactions and 5 genes.

reaction | equation | compartment | EC | gene rule | PMID
adenylosuccinate lyase | SAICAR(4-) → fumarate(2-) + 5-amino-1-(5-phospho-D-ribosyl)imidazole-4-carboxamide(2-) | cytoplasm | 4.3.2.2 | ADSL [HGNC:291] | 1302001, 2004782
phosphoribosylaminoimidazolecarboxamide formyltransferase | 10-formyltetrahydrofolate(2-) + 5-amino-1-(5-phospho-D-ribosyl)imidazole-4-carboxamide(2-) ⇌ 5-formamido-1-(5-phospho-D-ribosyl)imidazole-4-carboxamide(2-) + (6S)-5,6,7,8-tetrahydrofolate(2-) | cytoplasm | 2.1.2.3 | ATIC [HGNC:794] | 11948179, 14966129, 9378707
IMP cyclohydrolase | water + IMP(2-) ⇌ 5-formamido-1-(5-phospho-D-ribosyl)imidazole-4-carboxamide(2-) | cytoplasm | 3.5.4.10 | ATIC [HGNC:794] | 11948179, 14966129, 9378707
phosphoribosylglycinamide formyltransferase | 10-formyltetrahydrofolate(2-) + N(1)-(5-phospho-D-ribosyl)glycinamide(1-) ⇌ proton + (6S)-5,6,7,8-tetrahydrofolate(2-) + N(2)-formyl-N(1)-(5-phospho-D-ribosyl)glycinamide(2-) | cytoplasm | 2.1.2.2 | GART [HGNC:4163] | 12450384, 2183217, 9328467, 9473452
phosphoribosylformylglycinamidine synthase | water + ATP(4-) + L-glutamine + N(2)-formyl-N(1)-(5-phospho-D-ribosyl)glycinamide(2-) → ADP(3-) + proton + hydrogenphosphate + L-glutamate(1-) + 2-formamido-N(1)-(5-O-phosphonato-D-ribosyl)acetamidine | cytoplasm | 6.3.5.3 | PFAS [HGNC:8863] | -
phosphoribosylglycinamide synthase | ATP(4-) + glycine + 5-phospho-beta-D-ribosylaminium(1-) ⇌ ADP(3-) + proton + hydrogenphosphate + N(1)-(5-phospho-D-ribosyl)glycinamide(1-) | cytoplasm | 6.3.4.13 | GART [HGNC:4163] | -
2-(Formamido)-N1-(5-phosphoribosyl)acetamidine cyclo-ligase (ADP-forming) Purine metabolism EC:6.3.3.1 | ATP(4-) + 2-formamido-N(1)-(5-O-phosphonato-D-ribosyl)acetamidine ⇌ ADP(3-) + 2 proton + hydrogenphosphate + 5-amino-1-(5-phosphonato-D-ribosyl)imidazol-3-ium | cytoplasm | 6.3.3.1 | GART [HGNC:4163] | 4084560
glutamine phosphoribosyldiphosphate amidotransferase | water + 5-O-phosphonato-alpha-D-ribofuranosyl diphosphate(5-) + L-glutamine → L-glutamate(1-) + diphosphate(3-) + 5-phospho-beta-D-ribosylaminium(1-) | cytoplasm | 2.4.2.14 | PPAT [HGNC:9238] | 8106516, 8380692, 9108165
adenosine kinase | adenosine + GTP(4-) → proton + AMP(2-) + GDP(3-) | cytoplasm | - | - | 16816105
adenosine kinase | adenosine + dGTP → proton + AMP(2-) + dGDP(2-) | cytoplasm | - | - | 16816105
insosine kinase | ATP(4-) + inosine → ADP(3-) + proton + IMP(2-) | cytoplasm | 2.7.1.73 | - | -

Genes: ADSL, ATIC, GART, PPAT, PFAS

Subsystem: Purine synthesis